One subsystem of Ankrah2021 - Genome scale metabolic model of Drosophila gut microbe Acetobacter tropicalis (BioModels MODEL2002040004), a genome-scale metabolic model of Acetobacter tropicalis: 5 reactions and 1 gene.

1. Nucleoside triphosphate pyrophosphorylase (atp), EC 3.6.1.8
   ATP + H2O -> AMP + H+ + Diphosphate  (cytoplasm)
   Genes: AtDm6_0016

2. Nucleoside triphosphate pyrophosphorylase (gtp), EC 3.6.1.8
   GTP + H2O -> GMP + H+ + Diphosphate  (cytoplasm)
   Genes: AtDm6_0016

3. Nucleoside triphosphate pyrophosphorylase (ctp), EC 3.6.1.8
   CTP + H2O -> CMP + H+ + Diphosphate  (cytoplasm)
   Genes: AtDm6_0016

4. Nucleoside triphosphate pyrophosphorylase (utp), EC 3.6.1.8
   H2O + UTP -> H+ + Diphosphate + UMP  (cytoplasm)
   Genes: AtDm6_0016

5. Nucleoside triphosphate pyrophosphorylase (itp), EC 3.6.1.8
   H2O + ITP -> H+ + IMP + Diphosphate  (cytoplasm)
   Genes: AtDm6_0016

Subsystem: Nucleotide Salvage Pathway